Illustration of TLR4 signaling pathway
TLR4-Targeting Therapeutics: Structural Basis and Computer-Aided Drug Discovery Approaches. Qurat ul Ain, et al. Molecules. 2020 Feb;25(3):627. PMC7037830, F4

Illustration of TLR4 signaling pathway. Recognition of LPS activates MyD88-dependent and TRIF-dependent pathways. In MyD88-dependent pathway, recruitment of MyD88 by TIRAP initiates the interaction of IRAKs and TRAF6, that leads to the activation of transcription factors. Endocytosis of TLR4 initiates TRIF-dependent signaling, which involves recruitment of TRIF and TRAM, that leads to subsequent induction of TBK1 and IKKε, as well as activation of transcription factor IRF3. AP1, activated protein 1; ERK, extracellular-regulated kinase, IRAK, interleukin receptor-associated kinase; IKK, inhibitor of ĸ B kinase; IRF3, interferon response factor 3; JNK, c-Jun N-terminal kinase; MAPK, mitogen-activated protein kinase; MyD88, myeloid differentiation primary response protein 88; NF-ĸB, nuclear factor ĸB; p38, protein 38; TAK1, transforming growth factor β-activated kinase 1; TBK1, TANK-binding kinase 1; TIRAM, TRIF-related adaptor molecule; TIRAP, TIR domain-containing adaptor protein; TRAF, tumor necrosis factor receptor-associated factor.

Candidate Homo sapiens genes, from OCR of the figure and alias matching: TLR4, IRAK2, IRAK1, IRAK4, TRAF6, TAB1, TAB2, TRAF3, TBK1, IRF3, MYD88, TIRAP
